Text mining of the figure suggests these Homo sapiens genes: TP53, EGF, TGFB1, TIMP1, MEIS2, BCL2L1, AIP, CASP8, CCNC, CDKN2B, TP73, MEIS1, WT1

Caption: Ingenuity Pathways Analysis summary. (A) A list of the top two networks with their respective scores obtained from the Ingenuity Pathway Analysis (IPA). (B) A list of molecular and cellular functions with their respective scores obtained from the IPA. (C) Upstream regulator list that includes TP53 and TGFβ1. IPA analysis showed in pediatric anaplastic histology Wilms’ tumor the important upstream regulators are TP53 and TGFβ1 signaling. (D) Most highly rated network in the IPA analysis. The genes that are shaded were determined to be significant based on statistical analysis. The solid line represents a direct interaction between the two gene products and the dotted line indicates an indirect interaction.
Paper: Analyzing the gene expression profile of anaplastic histology Wilms’ tumor with real-time polymerase chain reaction arrays. Jun Lu, et al. Cancer Cell Int. 2015;15:44. PMC4486424, F6
Pathway figure: Ingenuity Pathways Analysis summary
